Caption: Proposed model for Vam3 inhibiting colitis-related tumorigenesis.
Paper: Vam3, a Compound Derived from Vitis amurensis Rupr., Attenuated Colitis-Related Tumorigenesis by Inhibiting NF-κB Signaling Pathway. Lingling Xuan, et al. Front Pharmacol. 2016;7:311. PMC5020048, FIGURE 9
Pathway figure: Proposed model for Vam3 inhibiting colitis-related tumorigenesis
